Pathway figure: MicroRNAs in Rheumatoid Arthritis
Paper: MicroRNAs in Rheumatoid Arthritis. Angela Ceribelli, et al. FEBS Lett. ;585(23):3667-3674. PMC3168677, Fig. 2
Text mining of the figure suggests these Homo sapiens genes: TLR4, TLR2, TLR6, IRAK1, TRAF6, MYD88, IRAK4, IL1B, IL6

Caption: Panel A, MyD88-dependent TLR signaling pathway is regulated by miR-146a. Lipopolysaccharide (LPS) and peptidoglycan (PGN) activate immune cells through interaction with the TLR (TLR4, TLR 2/6) complex on the cell surface. This leads to the activation of the MyD88 dependent pathway, followed by the sequential recruitment of IRAK4, IRAK1, and TRAF6, and eventual activation of NF-κB. The active NF-κB is then exported to the nucleus where it activates the expression of pro-inflammatory cytokines, such as TNF-α and IL-1β. This pathway is normally used to control the growth and dissemination of the infectious agent and to activate the immune response as needed. However, if this mechanism is altered, the result is the pathological dysregulation leading to disease, as in the case of sepsis, multiorgan failure, autoimmune disease, or cancer. When NF-κB is activated, it also leads to the transcription of pri-miR146a and eventual maturation to miR-146a, which targets and down-regulates IRAK1 and TRAF6 through translational repression and degradation of mRNA. In the presence of LPS, miR-146a can increase up to 100 fold greater compared to untreated control monocytes. This negative feedback mechanism is induced by the high level of miR-146a, and it suppresses the expression of IRAK1 and TRAF6. In this way, the cell is able to enter a state of tolerance against further stimulation by LPS or many other TLR ligands.Panel B is a schematic of the relative expression of TNF-α, IRAK1/TRAF6, and miR-146a in the LPS-induced tolerance using the THP-1 cell model [,], in which tolerized cells quickly produce TNF-α, which continues for about 4–6 hours. When TNF-α production decreases, miR-146a starts to increase. Eighteen hours post-priming, a large difference is observed between TNF-α and miR-146a, as miR-146a acts negatively on IRAK1 and TRAF6 and the cells become tolerized. Tolerized cells do not respond to even higher dose of LPS challenge, due to the high levels of miR-146a, while untolerized cells respond to the second LPS challenge with higher production of TNF-α.
